Enzyme class EC 2.3.-.-: Transferases > Acyltransferases

Members:

- EC 2.3.1.-: Transferring groups other than amino-acyl groups
- EC 2.3.2.-: Aminoacyltransferases
- EC 2.3.3.-: Acyl groups converted into alkyl groups on transfer
